Reaction: (S)-1,2-O-Isopropylidene-sn-glycerol (MNXM165353) + butanoate (MNXM458) = (S)-3-Butanoyl-1,2-O-isopropylidene-sn-glycerol (MNXM165366) + H2O (WATER)
Not balanced or not checked.

The same reaction in each source database:
- SABIO-RK: H2O + (S)-3-Butanoyl-1,2-O-isopropylidene-sn-glycerol = Butanoate + (S)-1,2-O-Isopropylidene-sn-glycerol

Names: triacylglycerol lipase
EC numbers: 3.1.1.3 (triacylglycerol lipase)
Source identifiers: SABIO-RK 13294
MetaNetX MNXR131921
